taurochenodeoxycholate(in) + glutathione(in) + ATP + H2O = taurochenodeoxycholate(out) + glutathione(out) + ADP + phosphate + H(+)
Rhea reaction RHEA:66412

Left side:
- taurochenodeoxycholate (inside): CHEBI:9407; formula C26H44NO6S, charge -1; SMILES C[C@H](CCC(=O)NCCS(=O)(=O)[O-])[C@H]1CC[C@H]2[C@@H]3[C@H](O)C[C@@H]4C[C@H](O)CC[C@]4(C)[C@H]3CC[C@]12C
- glutathione [glutathionate(1−)] (inside): CHEBI:57925; formula C10H16N3O6S, charge -1; SMILES [NH3+][C@@H](CCC(=O)N[C@@H](CS)C(=O)NCC(=O)[O-])C(=O)[O-]
- ATP [ATP(4−)]: CHEBI:30616; formula C10H12N5O13P3, charge -4; SMILES Nc1ncnc2c1ncn2[C@@H]1O[C@H](COP(=O)([O-])OP(=O)([O-])OP(=O)([O-])[O-])[C@@H](O)[C@H]1O
- H2O [water]: CHEBI:15377; formula H2O, charge 0; SMILES O
Right side:
- taurochenodeoxycholate (outside): CHEBI:9407; formula C26H44NO6S, charge -1; SMILES C[C@H](CCC(=O)NCCS(=O)(=O)[O-])[C@H]1CC[C@H]2[C@@H]3[C@H](O)C[C@@H]4C[C@H](O)CC[C@]4(C)[C@H]3CC[C@]12C
- glutathione [glutathionate(1−)] (outside): CHEBI:57925; formula C10H16N3O6S, charge -1; SMILES [NH3+][C@@H](CCC(=O)N[C@@H](CS)C(=O)NCC(=O)[O-])C(=O)[O-]
- ADP [ADP(3−)]: CHEBI:456216; formula C10H12N5O10P2, charge -3; SMILES Nc1ncnc2c1ncn2[C@@H]1O[C@H](COP(=O)([O-])OP(=O)([O-])[O-])[C@@H](O)[C@H]1O
- phosphate [hydrogenphosphate]: CHEBI:43474; formula HO4P, charge -2; SMILES O=P([O-])([O-])O
- H(+) [hydron]: CHEBI:15378; formula H, charge 1; SMILES [H+]
Reaction SMILES (left to right): [H][C@@]12C[C@H](O)CC[C@]1(C)[C@@]1([H])CC[C@@]3(C)[C@@]([H])(CC[C@]3([H])[C@H](C)CCC(=O)NCCS(=O)(=O)[O-])[C@]1([H])[C@H](O)C2.[NH3+][C@@H](CCC(=O)N[C@@H](CS)C(=O)NCC(=O)[O-])C(=O)[O-].NC1=NC=NC2=C1N=CN2[C@@H]1O[C@H](COP(=O)([O-])OP(=O)([O-])OP(=O)([O-])[O-])[C@@H](O)[C@H]1O.[H]O[H]>>[H][C@@]12C[C@H](O)CC[C@]1(C)[C@@]1([H])CC[C@@]3(C)[C@@]([H])(CC[C@]3([H])[C@H](C)CCC(=O)NCCS(=O)(=O)[O-])[C@]1([H])[C@H](O)C2.[NH3+][C@@H](CCC(=O)N[C@@H](CS)C(=O)NCC(=O)[O-])C(=O)[O-].NC1=NC=NC2=C1N=CN2[C@@H]1O[C@H](COP(=O)([O-])OP(=O)([O-])[O-])[C@@H](O)[C@H]1O.O=P([O-])([O-])O.[H+]
Status: approved, transport across a membrane, chemically balanced.

Enzymes curated in Swiss-Prot (4 proteins, 4 organisms):
- Homo sapiens (Human): ABCC4, ATP-binding cassette sub-family C member 4 (O15439; physiological direction left-to-right; experimental; PMID:16282361)
- Bos taurus (Bovine): ABCC4, ATP-binding cassette sub-family C member 4 (A0AAA9T569; by similarity)
- Mus musculus (Mouse): Abcc4, ATP-binding cassette sub-family C member 4 (E9Q236; physiological direction left-to-right; by similarity)
- Rattus norvegicus (Rat): Abcc4, ATP-binding cassette subfamily C member 4 (F1M3J4; physiological direction left-to-right; by similarity)

Literature: PMID:16282361
